Estradiol (part 8 of 14)
Rattus norvegicus, Comparative Toxicogenomics Database, MeSH D004958

- [estradiol 3-benzoate co-treated with [Testosterone co-treated with Estradiol]] results in increased expression of LY6C mRNA (PMID 32741896)
- [estradiol 3-benzoate co-treated with [Testosterone co-treated with Estradiol]] results in increased expression of LY6CL1 mRNA (PMID 32741896)
- [estradiol 3-benzoate co-treated with [Testosterone co-treated with Estradiol]] results in increased expression of LY6E mRNA (PMID 32741896)
- [estradiol 3-benzoate co-treated with [Testosterone co-treated with Estradiol]] results in increased expression of LY6L mRNA (PMID 32741896)
- [estradiol 3-benzoate co-treated with [Testosterone co-treated with Estradiol]] results in increased expression of LY86 mRNA (PMID 32741896)
- [estradiol 3-benzoate co-treated with [Testosterone co-treated with Estradiol]] results in increased expression of LYL1 mRNA (PMID 32741896)
- [bisphenol A co-treated with Estradiol] results in increased expression of LYNX1 mRNA (PMID 26496021)
- [estradiol 3-benzoate co-treated with [Testosterone co-treated with Estradiol]] results in increased expression of LYNX1 mRNA (PMID 32741896)
- [estradiol 3-benzoate co-treated with [Testosterone co-treated with Estradiol]] results in increased expression of LYPD8 mRNA (PMID 32741896)
- [estradiol 3-benzoate co-treated with [Testosterone co-treated with Estradiol]] results in increased expression of LYZ2 mRNA (PMID 32741896)
- [estradiol 3-benzoate co-treated with [Testosterone co-treated with Estradiol]] results in decreased expression of MACROD2 mRNA (PMID 32741896)
- [estradiol 3-benzoate co-treated with [Testosterone co-treated with Estradiol]] results in increased expression of MAF mRNA (PMID 32741896)
- [bisphenol A co-treated with Estradiol] results in decreased expression of MAGED2 mRNA (PMID 26496021)
- [bisphenol A co-treated with Estradiol] results in decreased expression of MAGI1 mRNA (PMID 26496021)
- [Testosterone co-treated with Estradiol] results in increased expression of MAL mRNA (PMID 32741896)
- [estradiol 3-benzoate co-treated with [Testosterone co-treated with Estradiol]] results in increased expression of MALL mRNA (PMID 32741896)
- [estradiol 3-benzoate co-treated with [Testosterone co-treated with Estradiol]] results in increased expression of MAN1C1 mRNA (PMID 32741896)
- Estradiol affects the reaction [Estrogens deficiency results in increased expression of MAOA protein alternative form] (PMID 30565903)
- [bisphenol A co-treated with Estradiol] results in decreased expression of MAP3K5 mRNA (PMID 26496021)
- 1,3-bis(4-hydroxyphenyl)-4-methyl-5-(4-(2-piperidinylethoxy)phenol)-1H-pyrazole inhibits the reaction [Estradiol inhibits the reaction [Corticosterone results in increased phosphorylation of MAP3K7 protein]] (PMID 29625166)
- Estradiol inhibits the reaction [Corticosterone results in increased phosphorylation of MAP3K7 protein] (PMID 29625166)
- Flutamide inhibits the reaction [Estradiol inhibits the reaction [Corticosterone results in increased phosphorylation of MAP3K7 protein]] (PMID 29625166)
- Testosterone promotes the reaction [Estradiol inhibits the reaction [Corticosterone results in increased phosphorylation of MAP3K7 protein]] (PMID 29625166)
- 1,2-bis(2-aminophenoxy)ethane N,N,N',N'-tetraacetic acid acetoxymethyl ester inhibits the reaction [Estradiol results in increased phosphorylation of and results in increased activity of MAPK1 protein] (PMID 15072920)
- 1-(6-((3-methoxyestra-1,3,5(10)-trien-17-yl)amino)hexyl)-1H-pyrrole-2,5-dione inhibits the reaction [Estradiol results in increased activity of MAPK1 protein] (PMID 16713447)
- 2-(4-morpholinyl)-8-phenyl-4H-1-benzopyran-4-one inhibits the reaction [Estradiol results in increased phosphorylation of and results in increased activity of MAPK1 protein] (PMID 15072920)
- 4-ethylphenol analog affects the reaction [Estradiol affects the phosphorylation of MAPK1 protein] (PMID 20870566)
- 4-nonylphenol analog affects the reaction [Estradiol affects the phosphorylation of MAPK1 protein] (PMID 20870566)
- 4-octylphenol analog affects the reaction [Estradiol affects the phosphorylation of MAPK1 protein] (PMID 20870566)
- 4-propylphenol affects the reaction [Estradiol affects the phosphorylation of MAPK1 protein] (PMID 20870566)
- AG 1879 inhibits the reaction [Estradiol results in increased phosphorylation of and results in increased activity of MAPK1 protein] (PMID 15072920)
- bisphenol A affects the reaction [Estradiol affects the phosphorylation of MAPK1 protein] (PMID 20870566)
- bisphenol A inhibits the reaction [[Estradiol co-treated with Glutamic Acid] results in increased phosphorylation of MAPK1 protein] (PMID 30707916)
- bisphenol A inhibits the reaction [Estradiol results in increased phosphorylation of MAPK1 protein] (PMID 16123166)
- chelerythrine inhibits the reaction [Estradiol results in increased activity of MAPK1 protein] (PMID 16713447)
- [Estradiol co-treated with Fulvestrant] results in increased phosphorylation of MAPK1 protein (PMID 16951259)
- [Estradiol co-treated with Glutamic Acid] results in increased phosphorylation of MAPK1 protein (PMID 30707916)
- [Estradiol co-treated with Progesterone co-treated with Methylnitrosourea] results in increased phosphorylation of MAPK1 protein (PMID 22465879)
- Estradiol inhibits the reaction [bisphenol S results in increased phosphorylation of MAPK1 protein] (PMID 23458715)
- Estradiol results in decreased phosphorylation of and results in decreased activity of MAPK1 protein (PMID 20926581)
- Estradiol results in increased phosphorylation of and results in increased activity of MAPK1 protein (PMID 15072920, 16713447, 19111554)
- Fulvestrant inhibits the reaction [Estradiol results in increased phosphorylation of MAPK1 protein] (PMID 22230296)
- NF023 inhibits the reaction [Estradiol results in increased phosphorylation of MAPK1 protein] (PMID 22230296)
- Nystatin inhibits the reaction [Estradiol results in increased phosphorylation of and results in increased activity of MAPK1 protein] (PMID 15072920)
- Nystatin inhibits the reaction [Estradiol results in increased phosphorylation of MAPK1 protein] (PMID 22230296)
- Pertussis Toxin inhibits the reaction [Estradiol results in increased phosphorylation of MAPK1 protein] (PMID 22230296)
- Tamoxifen inhibits the reaction [Estradiol results in increased activity of MAPK1 protein] (PMID 16713447)
- U 0126 inhibits the reaction [Estradiol results in increased phosphorylation of MAPK1 protein] (PMID 16123166)
- Estradiol inhibits the reaction [[Oxygen deficiency co-treated with Oxygen] inhibits the reaction [MAPK11 protein binds to SOD2 protein]] (PMID 24465521)
- Estradiol inhibits the reaction [[Oxygen deficiency co-treated with Oxygen] results in decreased activity of MAPK11 protein] (PMID 24465521)
- 1,2-bis(2-aminophenoxy)ethane N,N,N',N'-tetraacetic acid acetoxymethyl ester inhibits the reaction [Estradiol results in increased phosphorylation of and results in increased activity of MAPK3 protein] (PMID 15072920)
- 1-(6-((3-methoxyestra-1,3,5(10)-trien-17-yl)amino)hexyl)-1H-pyrrole-2,5-dione inhibits the reaction [Estradiol results in increased activity of MAPK3 protein] (PMID 16713447)
- 2-(4-morpholinyl)-8-phenyl-4H-1-benzopyran-4-one inhibits the reaction [Estradiol results in increased phosphorylation of and results in increased activity of MAPK3 protein] (PMID 15072920)
- 4-ethylphenol analog affects the reaction [Estradiol affects the phosphorylation of MAPK3 protein] (PMID 20870566)
- 4-nonylphenol analog affects the reaction [Estradiol affects the phosphorylation of MAPK3 protein] (PMID 20870566)
- 4-octylphenol analog affects the reaction [Estradiol affects the phosphorylation of MAPK3 protein] (PMID 20870566)
- 4-propylphenol affects the reaction [Estradiol affects the phosphorylation of MAPK3 protein] (PMID 20870566)
- AG 1879 inhibits the reaction [Estradiol results in increased phosphorylation of and results in increased activity of MAPK3 protein] (PMID 15072920)
- bisphenol A affects the reaction [Estradiol affects the phosphorylation of MAPK3 protein] (PMID 20870566)
- [bisphenol A co-treated with Estradiol] results in increased expression of MAPK3 mRNA (PMID 26496021)
- bisphenol A inhibits the reaction [[Estradiol co-treated with Glutamic Acid] results in increased phosphorylation of MAPK3 protein] (PMID 30707916)
- bisphenol A inhibits the reaction [Estradiol results in increased phosphorylation of MAPK3 protein] (PMID 16123166)
- chelerythrine inhibits the reaction [Estradiol results in increased activity of MAPK3 protein] (PMID 16713447)
- [Estradiol co-treated with Glutamic Acid] results in increased phosphorylation of MAPK3 protein (PMID 30707916)
- [Estradiol co-treated with Progesterone co-treated with Methylnitrosourea] results in increased phosphorylation of MAPK3 protein (PMID 22465879)
- Estradiol inhibits the reaction [bisphenol S results in increased phosphorylation of MAPK3 protein] (PMID 23458715)
- Estradiol results in decreased phosphorylation of and results in decreased activity of MAPK3 protein (PMID 20926581)
- Estradiol results in increased phosphorylation of and results in increased activity of MAPK3 protein (PMID 15072920, 16713447, 19111554)
- Fulvestrant inhibits the reaction [Estradiol results in increased phosphorylation of MAPK3 protein] (PMID 22230296)
- NF023 inhibits the reaction [Estradiol results in increased phosphorylation of MAPK3 protein] (PMID 22230296)
- Nystatin inhibits the reaction [Estradiol results in increased phosphorylation of and results in increased activity of MAPK3 protein] (PMID 15072920)
- Nystatin inhibits the reaction [Estradiol results in increased phosphorylation of MAPK3 protein] (PMID 22230296)
- Pertussis Toxin inhibits the reaction [Estradiol results in increased phosphorylation of MAPK3 protein] (PMID 22230296)
- Tamoxifen inhibits the reaction [Estradiol results in increased activity of MAPK3 protein] (PMID 16713447)
- U 0126 inhibits the reaction [Estradiol results in increased phosphorylation of MAPK3 protein] (PMID 16123166)
- Estradiol inhibits the reaction [Gentamicins results in increased activity of MAPK8 protein] (PMID 20074632)
- [bisphenol A co-treated with Estradiol] results in increased expression of MAPK9 mRNA (PMID 26496021)
- Estradiol inhibits the reaction [Paraquat results in increased phosphorylation of MAPT protein] (PMID 31715309, 32738378)
- [estradiol 3-benzoate co-treated with [Testosterone co-treated with Estradiol]] results in increased expression of MARCKSL1 mRNA (PMID 32741896)
- [bisphenol A co-treated with Estradiol] results in increased expression of MAS1 mRNA (PMID 26496021)
- [bisphenol A co-treated with Estradiol] results in decreased expression of MAST4 mRNA (PMID 26496021)
- [bisphenol A co-treated with Estradiol] results in increased expression of MATN2 mRNA (PMID 26496021)
- [Testosterone co-treated with Estradiol] promotes the reaction [bisphenol A results in increased expression of MBD2 mRNA] (PMID 22109888)
- [Testosterone co-treated with Estradiol] promotes the reaction [estradiol-17 beta-benzoate results in increased expression of MBD2 mRNA] (PMID 22109888)
- [bisphenol A co-treated with Estradiol] results in increased expression of MBOAT2 mRNA (PMID 26496021)
- [Testosterone co-treated with Estradiol] results in increased expression of MBOAT2 mRNA (PMID 32741896)
- [estradiol 3-benzoate co-treated with [Testosterone co-treated with Estradiol]] results in increased expression of MCEMP1 mRNA (PMID 32741896)
- [bisphenol A co-treated with Estradiol] results in increased expression of MCF2L mRNA (PMID 26496021)
- [estradiol 3-benzoate co-treated with [Testosterone co-treated with Estradiol]] results in increased expression of MCM3 mRNA (PMID 32741896)
- [estradiol 3-benzoate co-treated with [Testosterone co-treated with Estradiol]] results in decreased expression of MCOLN2 mRNA (PMID 32741896)
- [estradiol 3-benzoate co-treated with [Testosterone co-treated with Estradiol]] results in decreased expression of MCOLN3 mRNA (PMID 32741896)
- [bisphenol A co-treated with Estradiol] results in decreased expression of MDH1 mRNA (PMID 26496021)
- [bisphenol A co-treated with Estradiol] results in decreased expression of MDM1 mRNA (PMID 26496021)
- [Testosterone co-treated with Estradiol] results in decreased expression of MECP2 mRNA (PMID 22109888)
- [bisphenol A co-treated with Estradiol] results in increased expression of MED4 mRNA (PMID 26496021)
- [bisphenol A co-treated with Estradiol] results in decreased expression of MEIS1 mRNA (PMID 26496021)
- [Estradiol co-treated with Testosterone] results in decreased expression of MEP1B mRNA (PMID 11375906)
- [Estradiol co-treated with Testosterone] results in increased expression of MET mRNA (PMID 11375906)
- [bisphenol A co-treated with Estradiol] results in decreased expression of METAP2 mRNA (PMID 26496021)
- [bisphenol A co-treated with Estradiol] results in increased expression of MFAP1AL1 mRNA (PMID 26496021)
- [estradiol 3-benzoate co-treated with [Testosterone co-treated with Estradiol]] results in increased expression of MFAP2 mRNA (PMID 32741896)
- [estradiol 3-benzoate co-treated with [Testosterone co-treated with Estradiol]] results in increased expression of MGAM mRNA (PMID 32741896)
- [bisphenol A co-treated with Estradiol] results in increased expression of MGST3L1 mRNA (PMID 26496021)
- [bisphenol A co-treated with Estradiol] results in increased expression of MICU3 mRNA (PMID 26496021)
- [bisphenol A co-treated with Estradiol] results in decreased expression of MIF mRNA (PMID 26496021)
- [estradiol 3-benzoate co-treated with [Testosterone co-treated with Estradiol]] results in increased expression of MILR1 mRNA (PMID 32741896)
- [Testosterone co-treated with Estradiol] results in increased expression of MIPEP mRNA (PMID 32741896)
- Ascorbic Acid inhibits the reaction [Estradiol results in increased expression of MIR93 mRNA] (PMID 23492819)
- 9,10-Dimethyl-1,2-benzanthracene promotes the reaction [Estradiol results in increased expression of MKI67 mRNA] (PMID 26945725)
- [estradiol 3-benzoate co-treated with [Testosterone co-treated with Estradiol]] results in increased expression of MKI67 mRNA (PMID 32741896)
- [Estradiol co-treated with 9,10-Dimethyl-1,2-benzanthracene] results in increased expression of MKI67 protein (PMID 16891317)
- Isoflavones inhibits the reaction [Estradiol results in increased expression of MKI67 mRNA] (PMID 20381596, 23288143)
- Methylcholanthrene inhibits the reaction [Estradiol results in increased expression of MKI67 mRNA] (PMID 26372666)
- Methylcholanthrene inhibits the reaction [Estradiol results in increased expression of MKI67 protein] (PMID 26372666)
- Plant Preparations inhibits the reaction [9,10-Dimethyl-1,2-benzanthracene promotes the reaction [Estradiol results in increased expression of MKI67 mRNA]] (PMID 26945725)
- [bisphenol A co-treated with Estradiol] results in decreased expression of MKNK1 mRNA (PMID 26496021)
- [bisphenol A co-treated with Estradiol] results in decreased expression of MKX mRNA (PMID 26496021)
- [bisphenol A co-treated with Estradiol] results in increased expression of MLLT3 mRNA (PMID 26496021)
- [bisphenol A co-treated with Estradiol] results in decreased expression of MMADHC mRNA (PMID 26496021)
- [estradiol 3-benzoate co-treated with [Testosterone co-treated with Estradiol]] results in increased expression of MMP2 mRNA (PMID 32741896)
- [bisphenol A co-treated with Estradiol] results in increased expression of MMP20 mRNA (PMID 26496021)
- [estradiol 3-benzoate co-treated with [Testosterone co-treated with Estradiol]] results in decreased expression of MMP28 mRNA (PMID 32741896)
- [Estradiol co-treated with Plant Preparations] results in increased expression of MMP7 mRNA (PMID 26945725)
- [Estradiol co-treated with Testosterone] results in increased expression of MMP7 mRNA (PMID 11375906)
- [Estradiol co-treated with Testosterone] results in increased expression of MMP7 protein (PMID 11375906)
- Plant Preparations inhibits the reaction [Estradiol results in increased expression of MMP7 mRNA] (PMID 26945725)
- Plant Preparations promotes the reaction [Estradiol results in increased expression of MMP7 mRNA] (PMID 26945725)
- [estradiol 3-benzoate co-treated with [Testosterone co-treated with Estradiol]] results in increased expression of MMP8 mRNA (PMID 32741896)
- [estradiol 3-benzoate co-treated with [Testosterone co-treated with Estradiol]] results in increased expression of MNDA mRNA (PMID 32741896)
- [bisphenol A co-treated with Estradiol] results in decreased expression of MOXD1 mRNA (PMID 26496021)
- [bisphenol A co-treated with Estradiol] results in increased expression of MPC1 mRNA (PMID 26496021)
- [estradiol 3-benzoate co-treated with [Testosterone co-treated with Estradiol]] results in increased expression of MPEG1 mRNA (PMID 32741896)
- [estradiol 3-benzoate co-treated with [Testosterone co-treated with Estradiol]] results in increased expression of MPZ mRNA (PMID 32741896)
- [estradiol 3-benzoate co-treated with [Testosterone co-treated with Estradiol]] results in increased expression of MRC1 mRNA (PMID 32741896)
- [Estradiol co-treated with Excitatory Amino Acid Agonists] results in increased expression of MRC1 mRNA (PMID 29425760)
- [estradiol 3-benzoate co-treated with [Testosterone co-treated with Estradiol]] results in increased expression of MRGPRX3 mRNA (PMID 32741896)
- [bisphenol A co-treated with Estradiol] results in decreased expression of MRPL11 mRNA (PMID 26496021)
- [bisphenol A co-treated with Estradiol] results in decreased expression of MRPL23 mRNA (PMID 26496021)
- [bisphenol A co-treated with Estradiol] results in decreased expression of MRPL37 mRNA (PMID 26496021)
- [bisphenol A co-treated with Estradiol] results in decreased expression of MRPL48 mRNA (PMID 26496021)
- [bisphenol A co-treated with Estradiol] results in decreased expression of MRPL52 mRNA (PMID 26496021)
- [bisphenol A co-treated with Estradiol] results in decreased expression of MRPS18B mRNA (PMID 26496021)
- [bisphenol A co-treated with Estradiol] results in decreased expression of MRPS18C mRNA (PMID 26496021)
- [estradiol 3-benzoate co-treated with [Testosterone co-treated with Estradiol]] results in increased expression of MS4A1 mRNA (PMID 32741896)
- [estradiol 3-benzoate co-treated with [Testosterone co-treated with Estradiol]] results in increased expression of MS4A10 mRNA (PMID 32741896)
- [estradiol 3-benzoate co-treated with [Testosterone co-treated with Estradiol]] results in increased expression of MS4A12 mRNA (PMID 32741896)
- [estradiol 3-benzoate co-treated with [Testosterone co-treated with Estradiol]] results in increased expression of MS4A18 mRNA (PMID 32741896)
- [estradiol 3-benzoate co-treated with [Testosterone co-treated with Estradiol]] results in increased expression of MS4A4E mRNA (PMID 32741896)
- [estradiol 3-benzoate co-treated with [Testosterone co-treated with Estradiol]] results in increased expression of MS4A6A mRNA (PMID 32741896)
- [estradiol 3-benzoate co-treated with [Testosterone co-treated with Estradiol]] results in increased expression of MS4A6BL1 mRNA (PMID 32741896)
- [estradiol 3-benzoate co-treated with [Testosterone co-treated with Estradiol]] results in increased expression of MS4A6E mRNA (PMID 32741896)
- [estradiol 3-benzoate co-treated with [Testosterone co-treated with Estradiol]] results in increased expression of MS4A7 mRNA (PMID 32741896)
- [estradiol 3-benzoate co-treated with [Testosterone co-treated with Estradiol]] results in increased expression of MSC mRNA (PMID 32741896)
- [estradiol 3-benzoate co-treated with [Testosterone co-treated with Estradiol]] results in increased expression of MSLN mRNA (PMID 32741896)
- [bisphenol A co-treated with Estradiol] results in decreased expression of MSRB1 mRNA (PMID 26496021)
- 11-fluoro-7-(14,14,15,15-pentafluoro-6-methyl-10-thia-6-azapentadecyl)estra-1,3-5(10)-triene-3,17-diol inhibits the reaction [Estradiol results in decreased expression of MT1A mRNA] (PMID 22127542)
- Testosterone promotes the reaction [Estradiol results in increased expression of MT1A mRNA] (PMID 8700805)
- [Estradiol co-treated with Plant Preparations] results in decreased expression of MT2A mRNA (PMID 26945725)
- [bisphenol A co-treated with Estradiol] results in decreased expression of MT3 mRNA (PMID 26496021)
- [estradiol 3-benzoate co-treated with [Testosterone co-treated with Estradiol]] results in decreased expression of MT3 mRNA (PMID 32741896)
- [estradiol 3-benzoate co-treated with [Testosterone co-treated with Estradiol]] results in decreased expression of MT4 mRNA (PMID 32741896)
- [bisphenol A co-treated with Estradiol] results in decreased expression of MTA1 mRNA (PMID 26496021)
- [bisphenol A co-treated with Estradiol] results in decreased expression of MTHFD2 mRNA (PMID 26496021)
- [estradiol 3-benzoate co-treated with [Testosterone co-treated with Estradiol]] results in increased expression of MTHFD2L mRNA (PMID 32741896)
- [Estradiol co-treated with Progesterone co-treated with Methylnitrosourea] results in increased phosphorylation of MTOR protein (PMID 22465879)
- [bisphenol A co-treated with Estradiol] results in increased expression of MTUS1 mRNA (PMID 26496021)
- [bisphenol A co-treated with Estradiol] results in increased expression of MUC1 mRNA (PMID 26496021)
- [bisphenol A co-treated with Estradiol] results in increased expression of MUC16 mRNA (PMID 26496021)
- [estradiol 3-benzoate co-treated with [Testosterone co-treated with Estradiol]] results in decreased expression of MUM1L1 mRNA (PMID 32741896)
- [estradiol 3-benzoate co-treated with [Testosterone co-treated with Estradiol]] results in increased expression of MX1 mRNA (PMID 32741896)
- [bisphenol A co-treated with Estradiol] results in decreased expression of MYBBP1A mRNA (PMID 26496021)
- [bisphenol A co-treated with Estradiol] results in increased expression of MYBL1 mRNA (PMID 26496021)
- [estradiol 3-benzoate co-treated with [Testosterone co-treated with Estradiol]] results in increased expression of MYCN mRNA (PMID 32741896)
- [bisphenol A co-treated with Estradiol] results in decreased expression of MYH11 mRNA (PMID 26496021)
- [estradiol 3-benzoate co-treated with [Testosterone co-treated with Estradiol]] results in decreased expression of MYLK3 mRNA (PMID 32741896)
- [estradiol 3-benzoate co-treated with [Testosterone co-treated with Estradiol]] results in increased expression of MYO1F mRNA (PMID 32741896)
- [bisphenol A co-treated with Estradiol] results in increased expression of MYO6 mRNA (PMID 26496021)
- [estradiol 3-benzoate co-treated with [Testosterone co-treated with Estradiol]] results in increased expression of MYO7A mRNA (PMID 32741896)
- [estradiol 3-benzoate co-treated with [Testosterone co-treated with Estradiol]] results in increased expression of MZB1 mRNA (PMID 32741896)
- [estradiol 3-benzoate co-treated with [Testosterone co-treated with Estradiol]] results in increased expression of N4BP2L2 mRNA (PMID 32741896)
- [estradiol 3-benzoate co-treated with [Testosterone co-treated with Estradiol]] results in increased expression of NAAA mRNA (PMID 32741896)
- [bisphenol A co-treated with Estradiol] results in increased expression of NAALADL2 mRNA (PMID 26496021)
- [bisphenol A co-treated with Estradiol] results in decreased expression of NABP2 mRNA (PMID 26496021)
- [bisphenol A co-treated with Estradiol] results in decreased expression of NADK2 mRNA (PMID 26496021)
- [bisphenol A co-treated with Estradiol] results in increased expression of NAIP6 mRNA (PMID 26496021)
- [Testosterone co-treated with Estradiol] results in increased expression of NALF2 mRNA (PMID 32741896)
- [bisphenol A co-treated with Estradiol] results in increased expression of NAP1L3 mRNA (PMID 26496021)
- [bisphenol A co-treated with Estradiol] results in increased expression of NAPEPLD mRNA (PMID 26496021)
- [estradiol 3-benzoate co-treated with [Testosterone co-treated with Estradiol]] results in increased expression of NAPEPLD mRNA (PMID 32741896)
- [estradiol 3-benzoate co-treated with [Testosterone co-treated with Estradiol]] results in increased expression of NAPSA mRNA (PMID 32741896)
- [bisphenol A co-treated with Estradiol] results in decreased expression of NARS1 mRNA (PMID 26496021)
- [bisphenol A co-treated with Estradiol] results in increased expression of NAV3 mRNA (PMID 26496021)
- [estradiol 3-benzoate co-treated with [Testosterone co-treated with Estradiol]] results in increased expression of NAV3 mRNA (PMID 32741896)
- [bisphenol A co-treated with Estradiol] results in decreased expression of NCALD mRNA (PMID 26496021)
- [bisphenol A co-treated with Estradiol] results in decreased expression of NCAM1 mRNA (PMID 26496021)
- [estradiol 3-benzoate co-treated with [Testosterone co-treated with Estradiol]] results in decreased expression of NCAM1 mRNA (PMID 32741896)
- [bisphenol A co-treated with Estradiol] results in increased expression of NCCRP1 mRNA (PMID 26496021)
- [estradiol 3-benzoate co-treated with [Testosterone co-treated with Estradiol]] results in increased expression of NCF1 mRNA (PMID 32741896)
- [Medroxyprogesterone Acetate co-treated with Estradiol] results in increased expression of NCF2 protein (PMID 21670166)
- [estradiol 3-benzoate co-treated with [Testosterone co-treated with Estradiol]] results in increased expression of NCF4 mRNA (PMID 32741896)
- [estradiol 3-benzoate co-treated with [Testosterone co-treated with Estradiol]] results in increased expression of NCKAP1L mRNA (PMID 32741896)
- [bisphenol A co-treated with Estradiol] results in increased expression of NCOA6 mRNA (PMID 26496021)
- [bisphenol A co-treated with Estradiol] results in increased expression of NCOR1 mRNA (PMID 26496021)
- [bisphenol A co-treated with Estradiol] results in decreased expression of NCOR2 mRNA (PMID 26496021)
- [estradiol 3-benzoate co-treated with [Testosterone co-treated with Estradiol]] results in increased expression of NDC80 mRNA (PMID 32741896)
- [bisphenol A co-treated with Estradiol] results in decreased expression of NDFIP2 mRNA (PMID 26496021)
- [estradiol 3-benzoate co-treated with [Testosterone co-treated with Estradiol]] results in decreased expression of NDFIP2 mRNA (PMID 32741896)
- [bisphenol A co-treated with Estradiol] results in increased expression of NDRG3 mRNA (PMID 26496021)
- [bisphenol A co-treated with Estradiol] results in increased expression of NDUFA1 mRNA (PMID 26496021)
- [bisphenol A co-treated with Estradiol] results in decreased expression of NDUFC2 mRNA (PMID 26496021)
- [bisphenol A co-treated with Estradiol] results in increased expression of NECAB1 mRNA (PMID 26496021)
- [estradiol 3-benzoate co-treated with [Testosterone co-treated with Estradiol]] results in increased expression of NEK6 mRNA (PMID 32741896)
- [bisphenol A co-treated with Estradiol] results in increased expression of NELL1 mRNA (PMID 26496021)
- [estradiol 3-benzoate co-treated with [Testosterone co-treated with Estradiol]] results in increased expression of NELL2 mRNA (PMID 32741896)
- [bisphenol A co-treated with Estradiol] results in increased expression of NEO1 mRNA (PMID 26496021)
- [estradiol 3-benzoate co-treated with [Testosterone co-treated with Estradiol]] results in increased expression of NEURL3 mRNA (PMID 32741896)
- [estradiol 3-benzoate co-treated with [Testosterone co-treated with Estradiol]] results in increased expression of NFAM1 mRNA (PMID 32741896)
- [estradiol 3-benzoate co-treated with [Testosterone co-treated with Estradiol]] results in increased expression of NFE2 mRNA (PMID 32741896)
- [alpha-Tocopherol co-treated with beta-Tocopherol co-treated with gamma-Tocopherol co-treated with delta-tocopherol] affects the reaction [Estradiol affects the expression of NFE2L2 protein] (PMID 22389237)
- Ascorbic Acid inhibits the reaction [Estradiol affects the localization of NFE2L2 protein] (PMID 23027624)
- Ascorbic Acid inhibits the reaction [Estradiol inhibits the reaction [NFE2L2 protein binds to SOD3 promoter]] (PMID 23027624)
- Ascorbic Acid inhibits the reaction [Estradiol results in decreased expression of NFE2L2 mRNA] (PMID 23492819)
- Ascorbic Acid inhibits the reaction [Estradiol results in decreased expression of NFE2L2 protein] (PMID 23492819)
- Butylated Hydroxyanisole inhibits the reaction [Estradiol inhibits the reaction [NFE2L2 protein binds to SOD3 promoter]] (PMID 23027624)
- Estradiol affects the reaction [Paraquat affects the expression of NFE2L2 protein] (PMID 31715309)
- Estradiol inhibits the reaction [NFE2L2 protein binds to SOD3 promoter] (PMID 23027624)
- Resveratrol inhibits the reaction [Estradiol results in decreased expression of NFE2L2 mRNA] (PMID 24894866)
- Resveratrol inhibits the reaction [Estradiol results in decreased expression of NFE2L2 protein] (PMID 24894866)
- [bisphenol A co-treated with Estradiol] results in decreased expression of NFIC mRNA (PMID 26496021)
- [Estradiol co-treated with Testosterone] results in increased expression of NFKBIA mRNA (PMID 11375906)
- [estradiol 3-benzoate co-treated with [Testosterone co-treated with Estradiol]] results in increased expression of NFKBID mRNA (PMID 32741896)
- [bisphenol A co-treated with Estradiol] results in increased expression of NGEF mRNA (PMID 26496021)
- [Estradiol co-treated with Excitatory Amino Acid Agonists] results in increased expression of NGF mRNA (PMID 29425760)
- [Estradiol co-treated with Progesterone] results in decreased expression of NGF mRNA (PMID 21277368)
- Progesterone inhibits the reaction [Estradiol results in increased expression of NGF protein] (PMID 15570173)
- [bisphenol A co-treated with Estradiol] results in increased expression of NHLRC3 mRNA (PMID 26496021)
- [estradiol 3-benzoate co-treated with [Testosterone co-treated with Estradiol]] results in decreased expression of NKD1 mRNA (PMID 32741896)
